Relations of Homo sapiens RIOK1 in PhosphoSitePlus, through Pathway Commons

RIOK1 controls phosphorylation of G3BP2 [PMID 15570572, 19413330, 19664995, 21983960, 23186163, 23911959 and 1 more].
RIOK1 has its phosphorylation controlled by CSNK2A1 [PMID 29384474].